CCNB1 (cyclin B1)
Homo sapiens, PhosphoSitePlus regulatory sites

Protein type: Activator; Cell cycle regulation
UniProt: P14635

Modified sites with a known effect (7):
- K36 ubiquitylation: TAPAATSkPGLRPRT | function: protein degradation | process: cell cycle regulation | PMID 12198152
- S116 phosphorylation: PVKEEKLsPEPILVD | function: intracellular localization | other binding: DNA (induced) | note: enhances nuclear import | PMID 20117088; 22726437
- S126 phosphorylation: PILVDTAsPSPMETS | function: intracellular localization | process: cell cycle regulation; carcinogenesis, induced | other binding: DNA (induced) | note: nuclear localization | PMID 20117088; 22726437; 24582498; 24910099; 25849598
- S128 phosphorylation: LVDTASPsPMETSGC | function: intracellular localization | other binding: DNA (induced) | note: enhances nuclear import | PMID 20117088; 22726437
- S133 phosphorylation: SPSPMETsGCAPAEE | function: intracellular localization | other binding: DNA (induced) | note: S133-p is required for accelerated nuclear import.  ; The phosphorylation of S133 and S147 is necessary for the nuclear translocation of cyclin B1 during G2/M phase.; enhances nuclear import | PMID 11242082; 12447691; 20117088; 22726437
- S147 phosphorylation: EDLCQAFsDVILAVN | function: intracellular localization | other binding: DNA (induced) | note: The phosphorylation of S133 and S147 is necessary for the nuclear translocation of cyclin B1 during G2/M phase.; enhances nuclear import | PMID 11242082; 20117088; 22726437
- K242 ubiquitylation: QNNCVPKkMLQLVGV | function: protein degradation | process: cell cycle regulation; cell growth, induced | note: USP39 reverses K29-linked polyubiquitination of Cyclin B1 at K242 and reverses its downstream effects | PMID 37302347
